MNXR172178: alcohol dehydrogenase (nicotinoprotein)

Reaction: 3,4-dimethoxybenzaldehyde (MNXM2607) + cyclohexanol (MNXM3002) = (3,4-dimethoxyphenyl)methanol (MNXM730489) + cyclohexanone (MNXM835)
Mass and charge balanced.
EC numbers: 1.1.99.36 (alcohol dehydrogenase (nicotinoprotein))

The same reaction in each source database:
- SABIO-RK 14288: Cyclohexanone + Veratryl alcohol = Cyclohexanol + Veratraldehyde
